 Acyl-CoA-dependent ceramide synthase

Organism: Saccharomyces cerevisiae S288C

Subunits:
Acyl-CoA-dependent ceramide synthase (LAG1, UniProt P38703), EC 2.3.1.24. Component of the ceramide synthase complex required for C26-CoA-dependent ceramide synthesis. Redundant with LAC1. Facilitates ER-to-Golgi transport of GPI-anchored proteins. Involved in the aging process. Deletion of LAG1 results in a pronounced increase (approximately 50%) in mean and in maximum life span.
Acyl-CoA-dependent ceramide synthase 2 (LAC1, UniProt P28496), EC 2.3.1.24. Component of the ceramide synthase complex required for C26-CoA-dependent ceramide synthesis. Redundant with LAG1. Facilitates ER-to-Golgi transport of GPI-anchored proteins.

Reactions catalysed:
Succinyl-CoA + Sphinganine => Dihydroceramide + Coenzyme A